Organism: Alkaliphilus oremlandii (strain OhILAs) (Clostridium oremlandii (strain OhILAs))

Member: Elongation factor P, gene efp (Clos_1624), UniProt A8MFK4
  Location: Cytoplasm
  Function: Involved in peptide bond synthesis. Stimulates efficient translation and peptide-bond synthesis on native or reconstituted 70S ribosomes in vitro. Probably functions indirectly by altering the affinity of the ribosome for aminoacyl-tRNA, thus increasing their reactivity as acceptors for peptidyl transferase.
  Evidence for the pathway: by sequence model

Pathway: polypeptide chain elongation (protein biosynthesis) in Alkaliphilus oremlandii (strain OhILAs) (Clostridium oremlandii (strain OhILAs)).
